methanogenesis from dimethylsulfide (MetaCyc pathway)

4 reactions in ModelSEED biochemistry, ordered through shared intermediates.

1. H+ + Methyl sulfide + MtsB-Proteins <=> MTTL + Methylated-MtsB-Proteins
  RXN-8125.c, rxn24637; EC 2.1.1.251
2. CoM + Methylated-MtsB-Proteins <=> H+ + Methyl CoM + MtsB-Proteins
  RXN-8126.c, rxn24638; EC 2.1.1.251
3. H+ + Methyl sulfide + MtsB-Proteins <=> MTTL
  unnamed reaction, rxn43179
4. CoM + Methylated-MtsB-Proteins <=> H+ + MtsB-Proteins
  unnamed reaction, rxn40598; EC 2.1.1.251

Classes: Anaerobic Respiration; ; Sulfur Compound Metabolism; Inorganic Nutrient Metabolism; Generation of Precursor Metabolite and Energy; Degradation/Utilization/Assimilation

Contained in: Methanogenesis